an alpha-ketoester + NADPH + H(+) = an (R)-hydroxy ester + NADP(+)
Rhea reaction RHEA:80767

Left side:
- an alpha-ketoester [α-ketoester]: CHEBI:51848; formula C2O3R2, charge 0; SMILES *OC(=O)C(*)=O
- NADPH [NADPH(4−)]: CHEBI:57783; formula C21H26N7O17P3, charge -4; SMILES NC(=O)C1=CN([C@@H]2O[C@H](COP(=O)([O-])OP(=O)([O-])OC[C@H]3O[C@@H](n4cnc5c(N)ncnc54)[C@H](OP(=O)([O-])[O-])[C@@H]3O)[C@@H](O)[C@H]2O)C=CC1
- H(+) [hydron]: CHEBI:15378; formula H, charge 1; SMILES [H+]
Right side:
- an (R)-hydroxy ester [(R)-hydroxy ester]: CHEBI:231641; formula C2H2O3R2, charge 0; SMILES *OC(=O)[C@@H](*)O
- NADP(+) [NADP(3−)]: CHEBI:58349; formula C21H25N7O17P3, charge -3; SMILES NC(=O)c1ccc[n+]([C@@H]2O[C@H](COP(=O)([O-])OP(=O)([O-])OC[C@H]3O[C@@H](n4cnc5c(N)ncnc54)[C@H](OP(=O)([O-])[O-])[C@@H]3O)[C@@H](O)[C@H]2O)c1
Reaction SMILES (left to right): *OC(=O)C(*)=O.NC(=O)C1=CN([C@@H]2O[C@H](COP(=O)([O-])OP(=O)([O-])OC[C@H]3O[C@@H](N4C=NC5=C4N=CN=C5N)[C@H](OP(=O)([O-])[O-])[C@@H]3O)[C@@H](O)[C@H]2O)C=CC1.[H+]>>*OC(=O)[C@@H](*)O.NC(=O)C1=CC=C[N+]([C@@H]2O[C@H](COP(=O)([O-])OP(=O)([O-])OC[C@H]3O[C@@H](N4C=NC5=C4N=CN=C5N)[C@H](OP(=O)([O-])[O-])[C@@H]3O)[C@@H](O)[C@H]2O)=C1
Status: approved, chemically balanced.
Gene Ontology function: GO:0051269 alpha-ketoester reductase (NADP+) activity

Literature: PMID:15564669
